MNXR136415: C190cSN

Reaction: S-adenosyl-L-homocysteine + 19 carbon cyclopropane-ACP = S-adenosyl-L-methionine + Oleoyl-[acyl-carrier protein]
Not balanced or not checked.

The same reaction in each source database:
- ModelSEED rxn10925 (C190cSN): S-Adenosyl-L-methionine + Octadecenoyl-ACP = S-Adenosyl-homocysteine + H+ + 19carboncyclopropane-ACP
